Ciguatoxin 4A
KEGG compound C20002
Also called: CTX 4A; Scaritoxin

[Properties]
* Formula: C60H84O16
* Exact mass: 1060.5759
* Mol weight: 1061.30

[Classification]
* Natural toxins > Marine biotoxins > Ciguatera fish poisoning; CFP > Cyclic polyethers

[Cross-references]
* CAS: 66231-73-0
* PubChem: 135626468
